MNXR202806: geranylgeranyl-diphosphate diphosphate-lyase [cyclizing, delta-araneosene-forming]

Reaction: diphosphate + delta-araneosene = (2E,6E,10E)-geranylgeranyl diphosphate
Mass and charge balanced.
EC numbers: 4.2.3.215 (delta-araneosene synthase)

The same reaction in each source database:
- KEGG R13230 (geranylgeranyl-diphosphate diphosphate-lyase [cyclizing, delta-araneosene-forming]): Geranylgeranyl diphosphate <=> delta-Araneosene + Diphosphate
- Rhea 78275: (2E,6E,10E)-geranylgeranyl diphosphate = delta-araneosene + diphosphate
